Curated chemical-gene interactions, Comparative Toxicogenomics Database
Organism: Chlorocebus aethiops

Effects on cell and tissue processes:
- the compound results in decreased cell population proliferation, in COS Cells (PMID 7656239)

Compound: N(1), N(12)-diethylspermine (MeSH C052614)
